Reaction: S-Adenosyl-L-methionine + Norharmane <-> S-Adenosyl-L-homocysteine + N-Methylnorharmane (SABIO-RK)

Oryctolagus cuniculus: amine N-methyltransferase (EC 2.1.1.49), INMT (O97972). Source: Rabbit lung indolethylamine N-methyltransferase. cDNA and gene cloning and characterization (PMID 9852119).
  - Norharmane + S-Adenosyl-L-methionine => N-Methylnorharmane + S-Adenosyl-L-homocysteine; tissue lung; recombinant; pH 8.5, 37 °C; Km(Norharmane) 0.00027 ± 2e-05 M